EIF5A hypusination in Saccharolobus islandicus (strain M.16.4 / Kamchatka #3) (Sulfolobus islandicus)

Class: Protein modification

Member: Probable deoxyhypusine synthase, gene dys (M164_1240), UniProt C4KGY0, EC 2.5.1.46
  [eIF5A protein]-L-lysine + spermidine = [eIF5A protein]-deoxyhypusine + propane-1,3-diamine [RHEA:33299]
  Cofactors: NAD(+)
  Function: Catalyzes the NAD-dependent oxidative cleavage of spermidine and the subsequent transfer of the butylamine moiety of spermidine to the epsilon-amino group of a specific lysine residue of the eIF-5A precursor protein to form the intermediate deoxyhypusine residue.
  Evidence for the pathway: by sequence model
